A human disease entry

## Genes
- ATRX (ATRX chromatin remodeler)

## Pathways
- Cell cycle (hsa04110)

## Networks
- Chromosome cohesion and segregation (nt06512)

This disease is X-linked intellectual disability-hypotonic facies syndrome.
KEGG disease H02583
Category: Congenital malformation

X-linked intellectual disability-hypotonic facies syndrome is an X-linked recessive condition characterized by moderate to severe intellectual disability, short stature, hypotonia, and distinctive facial features. It has been reported that mutations in ATRX gene cause this syndrome.

## Subgroups
- Chudley-Lowry syndrome
- Smith-Fineman-Myers syndrome 1 (SFM1)

## Classification
- Human diseases in ICD-11 classification > 20 Developmental anomalies > LD90  Conditions with disorders of intellectual development as a relevant clinical feature
- Pathway-based classification of diseases > Cellular process > nt06512  Chromosome cohesion and segregation

## Cross-references
- ICD-11: LD90.Y
- MeSH: C537457
- OMIM: 309580

## References
- Abidi FE et al. Mutation in the 5' alternatively spliced region of the XNP/ATR-X gene causes Chudley-Lowry syndrome. Eur J Hum Genet 13:176-83 (2005) doi:10.1038/sj.ejhg.5201303
- Li L et al. A novel ATRX mutation causes SmithFinemanMyers syndrome in a Chinese family. Mol Med Rep 21:387-392 (2020) doi:10.3892/mmr.2019.10818
